Data on one enzyme class from the literature (BRENDA) (part 2 of 9)
Reaction: 6-phospho-D-gluconate + NADP+ = D-ribulose 5-phosphate + CO2 + NADPH + H+
Natural substrates and products in Homo sapiens: 6-phospho-D-gluconate + NADP+ <=> D-ribulose 5-phosphate + CO2 + NADPH + H+ [Pearse 1973, Veronese 1974, Pearse 1974a, Pearse 1974b, Pearse 1975, Bridges 1975b, Betts 1975, Toews 1976, Dallocchio 1985, Hanau 1992, Berdis 1993a, Rippa 1998]; 6-phospho-D-gluconate + NADP+ <=> D-ribulose 5-phosphate + CO2 + NADPH + H+ (enzyme specific for the oxidative pentose phosphate pathway) [King 1974, Corpas 1995, Ganea 1996]; 6-phosphono-D-gluconate + NADP+ -> D-ribulose 5-phosphate + CO2 + NADPH [Akyuez 2004]; 6-phospho-D-gluconate + NADP+ -> D-ribulose 5-phosphate + CO2 + NADPH + H+ [Lin 2015, Chan 2013, Rodrigues 2015, Sarfraz 2020, Li 2019, Haeussler 2018, Liu 2019]; 6-phospho-D-gluconate + NADP+ -> D-ribulose 5-phosphate + CO2 + NADPH + H+ (the enzyme catalyzes a step of the pentose phosphate pathway) [Haeussler 2018]
Substrates and products in Homo sapiens: 6-phospho-D-gluconate + NADP+ <=> D-ribulose 5-phosphate + CO2 + NADPH + H+ [King 1974, Corpas 1995, Ganea 1996]; 2-deoxy-3-oxo 6-phosphogluconate + ? -> ? [Rippa 1998]; 6-phospho-D-gluconate + NADP+ -> D-ribulose 5-phosphate + CO2 + NADPH + H+ [Adem 2007, Bulbul 2008]
Cofactors in Homo sapiens: NADP+ [Akyuez 2004, Chan 2013, Sarfraz 2020, Haeussler 2018]; NADP+ (dependent on) [Lin 2015, Rodrigues 2015]
Activators (+) in Homo sapiens: 5-(3alpha-acetoxy-5-beta-cholanamido)-1,3,4-thiadiazole-2-sulfonamide (activates) [Bulbul 2008]; 5-(3alpha-hydroxy-5-beta-cholanamido)-1,3,4-thiadiazole-2-sulfonamide (activates) [Bulbul 2008]
Inhibitors (-) in Homo sapiens: iodoacetamide [Pearse 1973]; NADPH (product inhibition) [Pearse 1974a]; phosphate (competitive inhibitor of the substrates) [Pearse 1974a]; NADPH [Toews 1976, Berdis 1993a, Rippa 1998]; D-6-sulfogluconate [Dallocchio 1985]; NADPH (competitive inhibition) [Dallocchio 1985, Corpas 1995]; amikacin (in vitro inhibition) [Akyuez 2004]; ampicillin (in vitro inhibition) [Akyuez 2004]; cefepime (in vitro inhibition) [Akyuez 2004]; ceftazidim (in vitro inhibition) [Akyuez 2004]; chloramphenicol (in vitro inhibition) [Akyuez 2004]; Ciprofloxacin (in vitro inhibition) [Akyuez 2004]; gentamicin sulfate (in vitro inhibition) [Akyuez 2004]; isepamycin (in vitro inhibition) [Akyuez 2004]; levofloxacin (in vitro inhibition) [Akyuez 2004]; no inhibition by cefozin, decefin, streptomycin, combisid, and meronem [Akyuez 2004]; netilmicin sulfate (in vitro inhibition) [Akyuez 2004]; ofloxacin (in vitro inhibition) [Akyuez 2004]; penicillin G (in vitro inhibition) [Akyuez 2004]; teicoplanin (in vitro inhibition) [Akyuez 2004]; amoxicillin (competitive) [Adem 2007]; clindamycin (competitive) [Adem 2007]; Imipenem (noncompetitive) [Adem 2007]; lornoxicam (noncompetitive) [Adem 2007]; metronidazole (noncompetitive) [Adem 2007]; ornidazole (noncompetitive) [Adem 2007]; Vancomycin (competitive) [Adem 2007]; (4S)-trans-4-ethylammonio-6-methyl-5,6-dihydro-4H-thieno[2,3-b]thiopyran-2-sulfonamide 7,7-dioxide (i.e. dorzolamide, competitive) [Bulbul 2008]; 5-(3,7,12-trioxo-5-beta-cholanamido)-1,3,4-thiadiazole-2-sulfonamide (weak inhibition) [Bulbul 2008]; 5-(3alpha,7alpha,12alpha-triacetoxy-5-beta-cholanamido)-1,3,4-thiadiazole-2-sulfonamide (competitive) [Bulbul 2008]; 5-(3alpha,7alpha,12alpha-trihydroxy-5-beta-cholanamido)-1,3,4-thiadiazole-2-sulfonamide (competitive) [Bulbul 2008]; 1,8-dihydroxy-3-methoxy-6-methyl-anthraquinone [Lin 2015]; 3-phosphoglycerate (about 40% residual activity at 5 mM) [Chan 2013]; not inhibited by fumarate [Chan 2013]; ethylmercury [Rodrigues 2015]; Hg2+ [Rodrigues 2015]; methylmercury [Rodrigues 2015]; thiomersal [Rodrigues 2015]; 1H-indol-1-yl(tiyophen-2-yl) methanon [Sarfraz 2020]; N-(4-chlorobenzoyl)-indole [Sarfraz 2020]; N-benzoylindole [Sarfraz 2020]; physcion (1,8-dihydroxy-3-methoxy-6-methyl-anthrachinon) [Sarfraz 2020]; 1-hydroxy-8-methoxy-anthraquinone inhibition of the enzyme (6PGD) via chemical inhibitor 1-hydroxy-8-methoxy-anthraquinone results in an induction of senescence [Polat 2021]; brimonidine competitive inhibition [Caliskan 2022]
Inhibitors (-) in Homo sapiens: proparacaine competitive inhibition [Caliskan 2022]; (5Z)-5-[[4-(3-fluorophenoxy)phenyl]methylidene]-2-imino-3-(2-methoxyphenyl)-1,3-thiazolidin-4-one [Haeussler 2018]; 11-(4-methoxyphenyl)-11H-benzo[b]indeno[1,2-e][1,4]thiazepin-12-ol [Haeussler 2018]; 2,6-dimethoxy-4-[5-phenyl-4-[4-(phenylsulfanyl)phenyl]-1H-imidazol-2-yl]phenol [Haeussler 2018]; 2-methyl-3-[2-(3-nitrophenyl)-2-oxoethyl]naphthalene-1,4-dione [Haeussler 2018]; 4,4'-[1,4-phenylenebis(oxy-1H-benzimidazole-6,2-diyl)]dianiline [Haeussler 2018]; 5,5'-methylenebis[2-(4-methoxyphenyl)-1H-benzimidazole] [Haeussler 2018]; 5,6-bis(2H-1,3-benzodioxol-5-yl)-2-(3-methylphenyl)-4,7-diphenyl-3a,4,7,7a-tetrahydro-1H-4,7-methanoisoindole-1,3,8(2H)-trione [Haeussler 2018]; 7-[[3-(benzyloxy)phenyl][(4-methylpyridin-2-yl)amino]methyl]quinolin-8-ol [Haeussler 2018]; MMV000563 [Haeussler 2018]; MMV000720 [Haeussler 2018]; MMV007199 [Haeussler 2018]; MMV007228 [Haeussler 2018]; MMV007273 [Haeussler 2018]; MMV007384 [Haeussler 2018]; MMV011895 [Haeussler 2018]; MMV665972 [Haeussler 2018]; MMV666125 [Haeussler 2018]; N-[(4-chlorophenyl)(2-hydroxy-1-naphthyl)methyl]-2-phenylacetamide [Haeussler 2018]
Ki in Homo sapiens: 0.4 mM for lornoxicam (25°C, pH 8.0) [Adem 2007]; 0.57 mM for metronidazole (25°C, pH 8.0) [Adem 2007]; 0.77 mM for Imipenem (25°C, pH 8.0) [Adem 2007]; 42.4 mM for ornidazole (25°C, pH 8.0) [Adem 2007]; 65.6 mM for Vancomycin (25°C, pH 8.0) [Adem 2007]; 130.2 mM for clindamycin (25°C, pH 8.0) [Adem 2007]; 287.6 mM for amoxicillin (25°C, pH 8.0) [Adem 2007]; 0.0042 mM for 5-(3alpha,7alpha,12alpha-triacetoxy-5-beta-cholanamido)-1,3,4-thiadiazole-2-sulfonamide [Bulbul 2008]; 0.0878 mM for 5-(3alpha,7alpha,12alpha-trihydroxy-5-beta-cholanamido)-1,3,4-thiadiazole-2-sulfonamide [Bulbul 2008]; 3.14 mM for (4S)-trans-4-ethylammonio-6-methyl-5,6-dihydro-4H-thieno[2,3-b]thiopyran-2-sulfonamide 7,7-dioxide [Bulbul 2008]
IC50 in Homo sapiens: 0.17 mM for lornoxicam (25°C, pH 8.0) [Adem 2007]; 0.23 mM for metronidazole (25°C, pH 8.0) [Adem 2007]; 0.43 mM for Imipenem (25°C, pH 8.0) [Adem 2007]; 21.79 mM for ornidazole (25°C, pH 8.0) [Adem 2007]; 46.39 mM for Vancomycin (25°C, pH 8.0) [Adem 2007]; 117.4 mM for clindamycin (25°C, pH 8.0) [Adem 2007]; 287.4 mM for amoxicillin (25°C, pH 8.0) [Adem 2007]; 0.00253 mM for 5-(3alpha,7alpha,12alpha-triacetoxy-5-beta-cholanamido)-1,3,4-thiadiazole-2-sulfonamide [Bulbul 2008]; 0.0601 mM for 5-(3alpha,7alpha,12alpha-trihydroxy-5-beta-cholanamido)-1,3,4-thiadiazole-2-sulfonamide [Bulbul 2008]; 1.41 mM for (4S)-trans-4-ethylammonio-6-methyl-5,6-dihydro-4H-thieno[2,3-b]thiopyran-2-sulfonamide 7,7-dioxide [Bulbul 2008]; 0.0013 mM for MMV007199 (pH 8.0, 25°C) [Haeussler 2018]; 0.0013 mM for (5Z)-5-[[4-(3-fluorophenoxy)phenyl]methylidene]-2-imino-3-(2-methoxyphenyl)-1,3-thiazolidin-4-one (25°C, pH 8.0) [Haeussler 2018]; 0.0018 mM for MMV007273 (pH 8.0, 25°C) [Haeussler 2018]; 0.0018 mM for 2,6-dimethoxy-4-[5-phenyl-4-[4-(phenylsulfanyl)phenyl]-1H-imidazol-2-yl]phenol (25°C, pH 8.0) [Haeussler 2018]; 0.0021 mM for MMV011895 (pH 8.0, 25°C) [Haeussler 2018]; 0.0021 mM for 4,4'-[1,4-phenylenebis(oxy-1H-benzimidazole-6,2-diyl)]dianiline (25°C, pH 8.0) [Haeussler 2018]; 0.0022 mM for MMV000720 (pH 8.0, 25°C) [Haeussler 2018]; 0.0022 mM for 7-[[3-(benzyloxy)phenyl][(4-methylpyridin-2-yl)amino]methyl]quinolin-8-ol (25°C, pH 8.0) [Haeussler 2018]; 0.0024 mM for MMV007384 (pH 8.0, 25°C) [Haeussler 2018]; 0.0024 mM for 5,5'-methylenebis[2-(4-methoxyphenyl)-1H-benzimidazole] (25°C, pH 8.0) [Haeussler 2018]; 0.0027 mM for MMV007228 (pH 8.0, 25°C) [Haeussler 2018]; 0.0027 mM for 5,6-bis(2H-1,3-benzodioxol-5-yl)-2-(3-methylphenyl)-4,7-diphenyl-3a,4,7,7a-tetrahydro-1H-4,7-methanoisoindole-1,3,8(2H)-trione (25°C, pH 8.0) [Haeussler 2018]; 0.0035 mM for MMV000563 (pH 8.0, 25°C) [Haeussler 2018]; 0.0035 mM for 11-(4-methoxyphenyl)-11H-benzo[b]indeno[1,2-e][1,4]thiazepin-12-ol (25°C, pH 8.0) [Haeussler 2018]; 0.0043 mM for MMV665972 (pH 8.0, 25°C) [Haeussler 2018]; 0.0043 mM for N-[(4-chlorophenyl)(2-hydroxy-1-naphthyl)methyl]-2-phenylacetamide (25°C, pH 8.0) [Haeussler 2018]; 0.0049 mM for MMV666125 (pH 8.0, 25°C) [Haeussler 2018]; 0.0049 mM for 2-methyl-3-[2-(3-nitrophenyl)-2-oxoethyl]naphthalene-1,4-dione (25°C, pH 8.0) [Haeussler 2018]
KM in Homo sapiens: 0.02 mM for 6-phosphogluconate [Pearse 1974a, Pearse 1975, Bridges 1975b, Dallocchio 1985]; 0.03 mM for NADP+ [Pearse 1974a, Pearse 1975, Bridges 1975b]; 0.023 mM for 6-phosphogluconate [Rippa 1998]; 0.082 mM for 2-deoxy-3-oxo-6-phosphogluconate [Rippa 1998]; 0.018 mM for NADP+ (at pH 7.5 and 22°C) [Chan 2013]; 0.051 mM for 6-phospho-D-gluconate (at pH 7.5 and 22°C) [Chan 2013]; 0.0069 mM for NADP+ (pH 8.0, 25°C, wild-type enzyme) [Haeussler 2018]; 0.0337 mM for 6-phospho-D-gluconate (pH 8.0, 25°C, wild-type enzyme) [Haeussler 2018]; 6.9 mM for NADP+ (pH 8.0, 25°C) [Haeussler 2018]; 33.7 mM for 6-phospho-D-gluconate (pH 8.0, 25°C) [Haeussler 2018]
kcat in Homo sapiens: 0.217 s-1 for 6-phosphogluconate [Pearse 1975]; 71 s-1 for NADP+ (at pH 7.5 and 22°C) [Chan 2013]; 73 s-1 for 6-phospho-D-gluconate (at pH 7.5 and 22°C) [Chan 2013]; 21.4 s-1 for NADP+ (pH 8.0, 25°C) [Haeussler 2018]; 21.4 s-1 for NADP+ (pH 8.0, 25°C, wild-type enzyme) [Haeussler 2018]; 22.2 s-1 for 6-phospho-D-gluconate (pH 8.0, 25°C) [Haeussler 2018]; 22.2 s-1 for 6-phospho-D-gluconate (pH 8.0, 25°C, wild-type enzyme) [Haeussler 2018]
Specific activity in Homo sapiens: 10 µmol/min/mg [Pearse 1974a, Pearse 1975]; 15 µmol/min/mg [Pearse 1975]; 1.89 µmol/min/mg (purified enzyme) [Akyuez 2004]; 25.75 µmol/min/mg [Adem 2007]; 22.1 µmol/min/mg (pH 8.0, 25°C) [Haeussler 2018]; 22.1 µmol/min/mg (pH 8.0, 25°C, wild-type enzyme) [Haeussler 2018]
Function in Homo sapiens: malfunction (enzyme suppression decreases lipogenesis and RNA biosynthesis and elevates reactive oxygen species levels in cancer cells, attenuating cell proliferation and tumor growth) [Lin 2015]; metabolism (enzyme-mediated production of D-ribulose 5-phosphate inhibits adenine monophosphate-activated protein kinase activation by disrupting the active tumor suppressor liver kinase B1 complex, thereby activating acetyl-CoA carboxylase 1 and lipogenesis) [Lin 2015]; physiological function (the enzyme is important for oxidative triphosphate and lipogenesis, as well as proliferative and tumor growth potential of cancer cells) [Lin 2015]; drug target (the enzyme is critically involved in the development of anaplastic thyroid carcinoma resistance to oxorubicin. Inhibiting 6-phosphogluconate dehydrogenase reverses doxorubicin resistance in anaplastic thyroid cancer via inhibiting NADPH-dependent metabolic reprogramming) [Ma 2018]; drug target (the enzyme might serve as promising therapeutic target for the treatment of cancers in which the enzyme (6PGD) is aberrantly overexpressed) [Sarfraz 2020]; drug target the enzyme (6PGD) is a putative therapeutic drug target in breast cancer treatment. Targeting 6PGD not only reduces cell proliferation through cell cycle arrest and apoptosis induction but also activates p53 and decreases the stem cell-like characteristics of breast cancer cells. Inhibition of 6PGD alters the stem cell characteristics and mammosphere formation capabilities of MCF-7 cells, opening new avenues to prevent cancer recurrance after surgery or chemotherapy. Inhibition of 6PGD via chemical inhibitor 1-hydroxy-8-methoxy-anthraquinone results in an induction of senescence, which, together with the cell cycle arrest and apoptosis induction, might be orchestrated by p53 activation [Polat 2021]; metabolism inhibition of the enzyme (6PGD) in MCF-7 cells reduces cell proliferation and shows a significant decrease in glucose consumption and an increase in glutamine consumption, resulting in an important alteration in the metabolism of these cells [Polat 2021]; metabolism no difference in reactive oxygen species production levels is observed after inhibition of the enzyme (6PGD), indicating that 6PGD, in contrast to glucose 6-phosphate dehydrogenase, is not involved in redox balance [Polat 2021]; metabolism the enzyme plays a key role in breast cancer metabolism [Polat 2021]; physiological function the enzyme is involved in the oxidative branch of the pentose phosphate pathway [Polat 2021]
Function in Homo sapiens: malfunction (enzyme suppression causes a characteristic ER-dilation phenotype that is associated with increased extracellular matrix protein inside cells as well as decreased secretion) [Li 2019]; metabolism (6-phosphogluconate dehydrogenase links cytosolic carbohydrate metabolism to protein secretion via modulation of glutathione levels) [Li 2019]; physiological function (the enzyme involved in carbohydrate metabolism, is required for endoplasmic reticulum structural integrity and protein secretion) [Li 2019]; metabolism (the enzyme catalyzes a step of the pentose phosphate pathway) [Haeussler 2018]; drug target (abrogating 6-phosphogluconate dehydrogenase Y481 phosphorylation (pY481) dramatically attenuates epidermal growth factor receptor(EGF) promotes glioma cell proliferation, tumor growth and resistance to ionizing radiation. 6PGD pY481 is associated with Fyn expression, the malignancy and prognosis of human glioblastoma. Critical role of Fyn-dependent 6-phosphogluconate dehydrogenase (6PGD) phosphorylation in EGF-promoted tumor growth and radiation resistance) [Liu 2019]; metabolism (upon epidermal growth factor receptor (EGFR) activation, the enzyme (6PGD) is phosphorylated at tyrosine 481 by Src family kinase Fyn. This phosphorylation enhances 6PGD activity by increasing its binding affinity to NADP+ and therefore activates the pentose phosphate pathway for NADPH and ribose-5-phosphate, which consequently detoxifies intracellular reactive oxygen species (ROS) and accelerates DNA synthesis) [Liu 2019]; physiological function (the enzyme is commonly upregulated and plays important roles in many human cancers) [Liu 2019]; drug target targeting 6-phosphogluconate dehydrogenase (6PGD) and NADPH production is sufficient to block growth of acute myeloid leukemia cell lines resistant to the chemotherapeutics daunorubicin and cytarabine. Stromal cell-mediated resistance to targeted inhibition of oncogenic FLT3 kinase activity by quizartinib is circumvented by 6PGD knockdown [Bhanot 2017]; physiological function acute myeloid leukemia cells require 6-phosphogluconate dehydrogenase for cell growth and NADPH-dependent metabolic reprogramming [Bhanot 2017]
Expression in Homo sapiens: up-regulated (overexpressed in number of cancer types. Upregulated expression of the enzyme (6PGD) provides metabolic as well as defensive advantage to cancer cells, thus, promoting their proliferative and metastatic potential. Enhanced 6PGD expression also performs key role in development of chemoresistance as well as radiation resistance in cancer) [Sarfraz 2020]
Localisation in Homo sapiens: cytoplasm [King 1974, Toews 1976, Berdis 1993a]; cytosol [Li 2019]
Source tissue in Homo sapiens: erythrocyte [Pearse 1973, Veronese 1974, Pearse 1974a, Pearse 1974b, King 1974, Pearse 1975, Betts 1975, Toews 1976, Dallocchio 1985, Hanau 1992, Berdis 1993a, Corpas 1995, Ganea 1996, Rippa 1998, Akyuez 2004, Caliskan 2022]; liver [Veronese 1974, Pearse 1974a, Pearse 1974b, King 1974, Bridges 1975b, Betts 1975, Toews 1976, Dallocchio 1985, Hanau 1992, Berdis 1993a, Corpas 1995, Rippa 1998]; heart [King 1974, Rippa 1998]; kidney [King 1974, Corpas 1995]; lung [King 1974]; skeletal muscle [King 1974]; lens [Ganea 1996]; sperm (antibodies to 6-phosphogluconate dehydrogenase, decarboxylating are present in serum samples of ASA-positive (antisperm antibodies) infertile men) [Domagala 2007]; 212LN cell [Lin 2015]; H-1299 cell [Lin 2015]; H-157 cell [Lin 2015]; H-322 cell [Lin 2015]; HaCaT cell [Lin 2015]; K-562 cell [Lin 2015]; MDA-MB-231 cell [Lin 2015]; endothelial cell [Chan 2013]; Hep-G2 cell [Rodrigues 2015]; SH-SY5Y cell [Rodrigues 2015]; anaplastic thyroid cancer cell [Ma 2018]; MCF-7 cell [Polat 2021]; UACC-257 cell [Li 2019]; WM-793B cell [Li 2019]; GSC11 cell (infected with the lentivirus expressing Flag tagged 6PGD (Flag-6PGD)) [Liu 2019]; U-251MG cell (stably expressing epidermal growth factor receptor (EGFR), infected with the lentivirus expressing Flag tagged 6PGD (Flag-6PGD)) [Liu 2019]; U-87MG cell [Liu 2019]; acute myeloid leukemia cell [Bhanot 2017]
Post-translational modification in Homo sapiens: hyperactivation is mediated through post-transcriptional and post-translational modifications by YTH domain family 2 (YTHDF2), Nrf2 (nuclear factor erythroid 2-related factor 2), EGFR (epidermal growth factor receptor) and via direct structural interactions with ME1 (malic enzyme 1) [Sarfraz 2020]; phosphoprotein (Y481 phosphorylation is essential for epidermal growth factor receptor (EGFR) activation-enhanced 6PGD activity) [Liu 2019]
Subunits in Homo sapiens: dimer [Pearse 1973, Veronese 1974, Betts 1975, Dallocchio 1985, Hanau 1992, Corpas 1995, Rippa 1998]; dimer (2 * 52000, SDS-PAGE) [Pearse 1974b, Pearse 1975, Bridges 1975b]; dimer (2 * 54000, maleic anhydride electrophoresis) [Pearse 1974b]; homodimer (monomers act independently to each other. Each monomer consists of large alpha-helical domain while small beta-alpha-beta domain, forming a six stranded beta-sheet) [Sarfraz 2020]; homodimer [Haeussler 2018]
Molecular weight in Homo sapiens: 52000 Da (2 * 52000, SDS-PAGE) [Pearse 1974b, Pearse 1975, Bridges 1975b]; 54000 Da (2 * 54000, maleic anhydride electrophoresis) [Pearse 1974b]; 79000 Da (gel filtration of haemolysates) [Pearse 1974b]; 104000 Da (sedimentation equilibrium, gel filtration) [Pearse 1974b, Pearse 1975]; 104000 Da [Bridges 1975b]; 104000 Da (gel filtration) [Betts 1975, Dallocchio 1985]; 79000 Da (gel filtration) [Haeussler 2018]
pH optimum in Homo sapiens: 8 [Veronese 1974, Corpas 1995]; 8.3 [Pearse 1974a, Pearse 1975]; 6.8-7.2 (decarboxylation in absence of activators) [Rippa 1998]; 8 (6-phosphogluconate oxidation) [Rippa 1998]; 9.1 (reduction) [Rippa 1998]; 8 (assay at) [Akyuez 2004]
Temperature optimum in Homo sapiens: 25 °C (assay at) [Akyuez 2004]; 37 assay at [Polat 2021]
Storage in Homo sapiens: 4°C, stable for 5 h, loses 20% of its activity after 24%, no activity after 3 days [King 1974]; -80°C, 50% glycerol, stable for at least one month [Haeussler 2018]; -80°C, 50% glycerol, under long-term storage conditions, the enzyme is stable for at least one month [Haeussler 2018]; 4°C, up to 5 days, stable [Haeussler 2018]
Cloning in Homo sapiens: 6PGDH cDNA encodes a protein with 94% sequence identity with the sheep liver enzyme [Rippa 1998]; expressed in Escherichia coli Rosetta2 (DE3) cells [Chan 2013]; expression of His-tagged enzymes in Escherichia coli M15 cells [Haeussler 2018]; overexpression in Escherichia coli M15 [Haeussler 2018]
Purification in Homo sapiens: 725.4fold from erythrocytes by ammonium sulfate precipitation, 2',5'-ADP-resin affinity chromatography, and gel filtration [Akyuez 2004]; Ni-NTA column chromatography [Chan 2013]
Application in Homo sapiens: medicine (with a deficiency of 6-phosphogluconate dehydrogenase some reticulocytosis occurs) [Pearse 1974a]; medicine [King 1974, Rippa 1998]
pH Optimum in Homo sapiens: 7.6 assay at [Polat 2021]
Ki (mM) in Homo sapiens: 0.066 brimonidine pH and temperature not specified in the publication [Caliskan 2022]; 0.811 proparacaine pH and temperature not specified in the publication [Caliskan 2022]
IC50 (mM) in Homo sapiens: 0.109 pH and temperature not specified in the publication Homo sapiens brimonidine 0.602 pH and temperature not specified in the publication Homo sapiens proparacaine [Caliskan 2022]
Natural substrates and products in Trypanosoma brucei: 6-phospho-D-gluconate + NADP+ <=> D-ribulose 5-phosphate + CO2 + NADPH + H+ [Phillips 1998, Rippa 1998]; 6-phospho-D-gluconate + NADP+ -> D-ribulose 5-phosphate + CO2 + NADPH + H+ [Hanau 2013]
Substrates and products in Trypanosoma brucei: 2-deoxy-3-oxo 6-phosphogluconate + ? -> ? [Rippa 1998]; 3-keto-6-phospho-D-gluconate -> D-ribulose 5-phosphate + CO2 (via 1,2-enediol intermediate) [Pasti 2003, Dardonville 2004]; 6,7-dideoxy-7-phosphono-D-glucoheptonate + NADP+ -> ? [Pasti 2003]; 6-phospho-D-gluconate + NADP+ -> D-ribulose 5-phosphate + CO2 + NADPH + H+ (overall reaction) [Pasti 2003, Dardonville 2004]; 6-phospho-D-gluconate + NADP+ -> 3-keto-6-phospho-D-gluconate + NADPH + H+ [Pasti 2003, Dardonville 2004]; 6-phospho-D-gluconate + NADP+ -> D-ribulose 5-phosphate + CO2 + NADPH + H+ [Sundaramoorthy 2007, Ruda 2010]
Cofactors in Trypanosoma brucei: NADP+ [Pasti 2003, Dardonville 2004]; NADPH [Ruda 2010]; NADP+ (dependent on) [Hanau 2013]
Inhibitors (-) in Trypanosoma brucei: 3-Oxo-2-deoxy-6-phosphogluconate (competitive inhibitor) [Rippa 1998]; NADPH [Rippa 1998]; 1,5-diphospho-D-ribulose [Pasti 2003]; 1,5-diphospho-ribitol [Pasti 2003]; 2-deoxy-6-phosphono-D-gluconate [Pasti 2003]; 4-phospho-D-erythronate (bio-isosteric analogue) [Pasti 2003]; 4-phospho-D-erythrose (bio-isosteric analogue) [Pasti 2003]; 5,6-dideoxy-6-phosphono-D-arabino-hexonate [Pasti 2003]; 5-deoxy-5-phosphonoD-arabinonate [Pasti 2003]; 5-phospho-D-arabinonamide [Pasti 2003]; 5-phospho-D-arabinonate [Pasti 2003]; 5-phospho-D-arabinonhydrazide [Pasti 2003]; 5-phospho-D-arabinono-1,4-lactone [Pasti 2003]; 5-phospho-D-arabinonohydroxamic acid [Pasti 2003]; 5-phospho-D-arabinose [Pasti 2003]; 5-phospho-D-ribonate [Pasti 2003]; 6-deoxy-6-phosphono-D-gluconate [Pasti 2003]; 6-phospho-D-galactonate [Pasti 2003]; 6-phosphono-D-mannonate (competitive) [Pasti 2003]; (2R)-(2-hydroxy-3-phosphonooxypropane-1-sulfinyl)acetic acid (compound shows in vitro antiparasitic activity) [Dardonville 2004]; (2R)-[3-(bis(benzyloxy)phosphoryloxy)-2-(tetrahydropyran-2-yloxy)propane-1-sulfinyl]acetic acid (compound shows in vitro antiparasitic activity) [Dardonville 2004]; (2R,3R)-2,3,4,N-tetrahydroxybutyramide (compound shows in vitro antiparasitic activity) [Dardonville 2004]; (3aR,6aR)-2,2-dimethyldihydrofuro[3,4-d][1,3]dioxol-4-one (compound shows in vitro antiparasitic activity) [Dardonville 2004]; (3R,4R)-3,4-di(tetrahydro-2H-pyranyloxy)tetrahydro-2-furanone (compound shows in vitro antiparasitic activity) [Dardonville 2004]; (4R,5R)-5-hydroxymethyl-2,2-dimethyl-[1,3]dioxolane-4-carboxylic acid benzyloxyamide (compound shows in vitro antiparasitic activity) [Dardonville 2004]; 2-deoxy-6-phosphono-D-gluconate (compound shows in vitro antiparasitic activity) [Dardonville 2004]; 4,N-dihydroxy(2R,3R)-2,3-bis(tetrahydropyran-2-yloxy)butyramide (compound shows in vitro antiparasitic activity) [Dardonville 2004]; 4-phospho-D-erythronamide (compound shows in vitro antiparasitic activity) [Dardonville 2004]; 4-phospho-D-erythronate (compound shows in vitro antiparasitic activity) [Dardonville 2004]; 4-phospho-D-erythronohydroxamic acid (compound shows low in vitro antiparasitic activity) [Dardonville 2004]; acetic acid (1R,2R)-2-acetoxy-1-(acetylbenzyloxyaminocarbonyl)-3-(bis(benzyloxy)phosphoryloxy)propyl ester (compound shows in vitro antiparasitic activity) [Dardonville 2004]; acetic acid (1R,2R)-2-acetoxy-1-benzyloxycarbamoyl-3-(bis(benzyloxy)phosphoryloxy)propyl ester (compound shows in vitro antiparasitic activity) [Dardonville 2004]
Inhibitors (-) in Trypanosoma brucei: acetic acid (2R,1R)-2-acetoxy-1-hydroxycarbamoyl-3-phosphonooxypropyl ester (compound shows in vitro antiparasitic activity) [Dardonville 2004]; IC50 values for antiparasitic activity of inhibitors, overview [Dardonville 2004]; phosphoric acid dibenzyl ester (2R,3R)-3-benzyloxycarbamoyl-2,3-dihydroxypropyl ester (compound shows in vitro antiparasitic activity) [Dardonville 2004]; phosphoric acid dibenzyl ester (4R,5R)-5-benzyloxycarbamoyl-2,2-dimethyl-[1,3]dioxolan-4-ylmethyl ester (compound shows in vitro antiparasitic activity) [Dardonville 2004]; phosphoric acid mono-[(4R,5R)-5-carbamoyl-2,2-dimethyl-[1,3]dioxolan-4-ylmethyl] ester (compound shows in vitro antiparasitic activity) [Dardonville 2004]; phosphoric acid mono-[(5R,4R)-5-hydroxycarbamoyl-2,2-dimethyl[1,3]dioxolan-4-ylmethyl] ester (compound shows low in vitro antiparasitic activity) [Dardonville 2004]; [(2R)-2,3-dihydroxypropylsulfanyl]acetic acid benzyl ester (compound shows in vitro antiparasitic activity) [Dardonville 2004]; [(2R)-2-acetoxy-3-(bis(benzyloxy)phosphoryloxy)-propane-1-sulfinyl]acetic acid benzyl ester (compound shows in vitro antiparasitic activity) [Dardonville 2004]; [(2R)-2-acetoxy-3-(bis(benzyloxy)phosphoryloxy)-propylsulfanyl]acetic acid (compound shows in vitro antiparasitic activity) [Dardonville 2004]; [(2R)-2-acetoxy-3-phosphonooxypropane-1-sulfinyl]acetic acid (compound shows in vitro antiparasitic activity) [Dardonville 2004]; [(4R)-2,2-dimethyl-[1,3]dioxolan-4-ylmethylsulfanyl]acetic acid benzyl ester (compound shows low in vitro antiparasitic activity) [Dardonville 2004]; [3-(bis(benzyloxy)phosphoryloxy)-(2R)-2-hydroxypropane-1-sulfinyl]acetic acid (compound shows in vitro antiparasitic activity) [Dardonville 2004]; [3-(bis(benzyloxy)phosphoryloxy)-(2R)-2-hydroxypropane-1-sulfinyl]acetic acid benzyl ester (compound shows in vitro antiparasitic activity) [Dardonville 2004]; 4-phospho-D-erythronohydroxamic acid (conversion of the 6-PGDH inhibitor into prodrugs to increase its activity against the Trypanosoma brucei by enhancing uptake by passive permeation across the plasma membrane. Production of five different phosphate-masking groups (phosphoramidate, bis-S-acyl thioethyl esters, bis-pivaloxymethyl, cycloSaligenyl and phenyl, S-acyl thioethyl mixed phosphate esters). Prodrugs are studied for stability and activity against the intact parasites. Most prodrugs cause inhibition of the growth of the parasites. The activity of the prodrugs against the parasites appears to be related to their stability in aqueous buffer) [Ruda 2007]
Inhibitors (-) in Trypanosoma brucei: 4-phospho-D-erythronate (mimics the transition state of dehydrogenation. The inhibitor forces the catalytic lysine 185 into the protonated state) [Sundaramoorthy 2007]; 5-phospho-D-ribonate (substrate analogue) [Sundaramoorthy 2007]; (2E)-2-cyano-3-(5-nitrofuran-2-yl)prop-2-enoic acid [Ruda 2010]; 2-methyl-5-nitrofuran-3-carboxylic acid [Ruda 2010]; 3,3',4,4'-tetramethyl-1H,1'H-2,2'-bipyrrole-5,5'-dicarboxylic acid [Ruda 2010]; 3-methyl-4-oxo-4,7-dihydro-5H-thiopyrano[3,4-b]furan-2-carboxylic acid [Ruda 2010]; 4,5-dichloro-1H-pyrrole-2-carboxylic acid [Ruda 2010]; 4-chloro-1H-pyrrole-2-carboxylic acid [Ruda 2010]; 4H-thieno[3,2-b]pyrrole-5-carboxylic acid [Ruda 2010]; 5-(ethoxycarbonyl)-3,4-dimethyl-1H-pyrrole-2-carboxylic acid [Ruda 2010]; potassium 3,4-dioxo-3,4-dihydronaphthalene-1-sulfonate [Ruda 2010]; sodium (4E)-4-(hydroxyimino)-3-oxo-1,2,3,4-tetrahydronaphthalene-1-sulfonate [Ruda 2010]; [(5-nitrofuran-2-yl)methylidene]propanedioic acid [Ruda 2010]

Enzyme: EC 1.1.1.44: phosphogluconate dehydrogenase (NADP+-dependent, decarboxylating).
Protein in Homo sapiens: human [Pearse 1973, Veronese 1974, Pearse 1974a, Pearse 1974b, King 1974, Pearse 1975, Betts 1975, Toews 1976, Dallocchio 1985, Hanau 1992, Berdis 1993a, Corpas 1995, Ganea 1996, Rippa 1998]; human; Krebs ascites cells [Bridges 1975b]; studied in [Akyuez 2004, Adem 2007, Bulbul 2008, Domagala 2007, Lin 2015, Rodrigues 2015]; PGD (P52209) [Chan 2013, Ma 2018, Sarfraz 2020, Polat 2021, Caliskan 2022, Li 2019, Haeussler 2018, Liu 2019, Bhanot 2017]
Names used in Homo sapiens: 6-phosphogluconate dehydrogenase [Akyuez 2004, Lin 2015, Chan 2013, Rodrigues 2015, Ma 2018, Sarfraz 2020, Polat 2021, Caliskan 2022, Li 2019, Haeussler 2018, Liu 2019]; 6PGD [Akyuez 2004, Bulbul 2008, Lin 2015, Chan 2013, Ma 2018, Sarfraz 2020, Polat 2021, Caliskan 2022, Haeussler 2018, Liu 2019]; 6-phosphogluconate dehydrogenase, decarboxylating [Domagala 2007]; 6PGDH [Rodrigues 2015]; Pgd [Li 2019]
Protein in Trypanosoma brucei: GND (P31072) (parasitic protozoan) [Phillips 1998]; studied in [Rippa 1998, Dardonville 2004, Ruda 2007, Sundaramoorthy 2007, Ruda 2010, Hanau 2013]; GND (P31072) [Pasti 2003]

References:
[Pearse 1973] Pearse, B.M.F.; Harris, J.I. 6-Phosphogluconate dehydrogenase from Bacillus stearothermophilus (1973), FEBS Lett., 38, 49-52.
[Veronese 1974] Veronese, F.M.; Boccu, E.; Fontana, A.; Benassi, C.A.; Scoffone, E. Isolation and some properties of 6-phosphogluconate dehydrogenase from Bacillus stearothermophilus (1974), Biochim. Biophys. Acta, 334, 31-44.
[Pearse 1974a] Pearse, B.M.F.; Rosemeyer, M.A. Human 6-phosphogluconate dehydrogenase. Purification of the erythrocyte enzyme and the influence of ions and NADPH on its activity (1974), Eur. J. Biochem., 42, 213-223.
[Pearse 1974b] Pearse, B.M.F.; Rosemeyer, M.A. The molecular weight and subunit structure of human erythrocyte 6-phosphogluconate dehydrogenase (1974), Eur. J. Biochem., 42, 225-235.
[King 1974] King, J. 6-Phosphogluconat-dehydrogenase (1974), Methods Enzym. Anal. , 3rd Ed. (Bergmeyer, H. U. , ed. ), 1, 668-672.
[Pearse 1975] Pearse, B.M.F.; Rosemeyer, M.A. 6-Phosphogluconate from human erythrocytes (1975), Methods Enzymol., 41, 220-226.
[Bridges 1975b] Bridges, R.B.; Palumbo, M.P.; Wittenberger, C.L. Purification and properties of an NADP-specific 6-phosphogluconate dehydrogenase from Streptococcus faecalis (1975), J. Biol. Chem., 250, 6093-6100.
[Betts 1975] Betts, S.A.; Mayer, R.J. Purification and properties of 6-phosphogluconate dehydrogenase from rabbit mammary gland (1975), Biochem. J., 151, 263-270.
[Toews 1976] Toews, M.L.; Kanji, M.I.; Carper, R.W. 6-Phosphogluconate dehydrogenase. Purification and kinetics (1976), J. Biol. Chem., 251, 7127-7131.
[Dallocchio 1985] Dallocchio, F.; Matteuzzi, M.; Bellini, T. Half-site reactivity in 6-phosphogluconate dehydrogenase from human erythrocytes (1985), Biochem. J., 227, 305-310.
[Hanau 1992] Hanau, S.; Dallocchio, F.; Rippa, M. NADPH activates a decarboxylation reaction catalyzed by lamb liver 6-phosphogluconate dehydrogenase (1992), Biochim. Biophys. Acta, 1122, 273-277.
[Berdis 1993a] Berdis, A.J.; Cook, P.F. Overall kinetic mechanism of 6-phosphogluconate dehydrogenase from Candida utilis (1993), Biochemistry, 32, 2036-2040.
[Corpas 1995] Corpas, F.J.; Garcia-Salguero, L.; Barroso, J.B.; Aranda, F.; Lupianez, J.A. Kinetic properties of hexose-monophosphate dehydrogenases. II. Isolation and partial purification of 6-phosphogluconate dehydrogenase from rat liver and kidney cortex (1995), Mol. Cell. Biochem., 144, 97-104.
[Ganea 1996] Ganea, E.; Harding, J.J. Inhibition of 6-phosphogluconate dehydrogenase by carbamylation and protection by alpha-crystallin, a chaperone-like protein (1996), Biochem. Biophys. Res. Commun., 222, 626-631.
[Phillips 1998] Phillips, C.; Dohnalek, J.; Barrett, M.P.; Adams, M.J. A 2.8 A resolution structure of 6-phosphogluconate dehydrogenase from the protozoan parasite Trypanosoma brucei: Comparison with the sheep enzyme accounts for differences in activity with coenzyme and substrate analogues (1998), J. Mol. Biol., 25, 667-681.
[Rippa 1998] Rippa, M.; Giovannini, P.P.; Barrett, M.P.; Dallocchio, F.; Hanau, S. 6-Phosphogluconate dehydrogenase: The mechanism of action investigated by a comparison of the enzyme from different species (1998), Biochim. Biophys. Acta, 1429, 83-92.
[Pasti 2003] Pasti, C.; Rinaldi, E.; Cervellati, C.; Dallocchio, F.; Hardre, R.; Salmon, L.; Hanau, S. Sugar derivatives as new 6-phosphogluconate dehydrogenase inhibitors selective for the parasite Trypanosoma brucei (2003), Bioorg. Med. Chem., 11, 1207-1214.
[Akyuez 2004] Akyuez, M.; Erat, M.; Ciftci, M.; Guemuestekin, K.; Bakan, N. Effects of some antibiotics on human erythrocyte 6-phosphogluconate dehydrogenase: an in vitro and in vivo study (2004), J. Enzyme Inhib. Med. Chem., 19, 361-365.
[Dardonville 2004] Dardonville, C.; Rinaldi, E.; Barrett, M.P.; Brun, R.; Gilbert, I.H.; Hanau, S. Selective inhibition of Trypanosoma brucei 6-phosphogluconate dehydrogenase by high-energy intermediate and transition-state analogues (2004), J. Med. Chem., 47, 3427-3437.
[Ruda 2007] Ruda, G.F.; Alibu, V.P.; Mitsos, C.; Bidet, O.; Kaiser, M.; Brun, R.; Barrett, M.P.; Gilbert, I.H. Synthesis and biological evaluation of phosphate prodrugs of 4-phospho-D-erythronohydroxamic acid, an inhibitor of 6-phosphogluconate dehydrogenase (2007), ChemMedChem, 2, 1169-1180.
[Sundaramoorthy 2007] Sundaramoorthy, R.; Iulek, J.; Barrett, M.P.; Bidet, O.; Ruda, G.F.; Gilbert, I.H.; Hunter, W.N. Crystal structures of a bacterial 6-phosphogluconate dehydrogenase reveal aspects of specificity, mechanism and mode of inhibition by analogues of high-energy reaction intermediates (2007), FEBS J., 274, 275-286.
[Adem 2007] Adem, S.; Ciftci, M. Effects of some drugs on human erythrocyte 6-phosphogluconate dehydrogenase: an in vitro study (2007), J. Enzyme Inhib. Med. Chem., 22, 751-754.
[Bulbul 2008] Bulbul, M.; Erat, M. Investigation of the effects of some sulfonamide derivatives on the activities of glucose-6-phosphate dehydrogenase, 6-phospho gluconate dehydrogenase and glutathione reductase from human erythrocytes (2008), J. Enzyme Inhib. Med. Chem., 23, 418-423.
[Domagala 2007] Domagala, A.; Pulido, S.; Kurpisz, M.; Herr, J.C. Application of proteomic methods for identificaiton of sperm immunogenic antigens (2007), Mol. Hum. Reprod., 13, 437-444.
[Ruda 2010] Ruda, G.F.; Campbell, G.; Alibu, V.P.; Barrett, M.P.; Brenk, R.; Gilbert, I.H. Virtual fragment screening for novel inhibitors of 6-phosphogluconate dehydrogenase (2010), Bioorg. Med. Chem., 18, 5056-5062.
[Hanau 2013] Hanau, S.; dEmpaire, L.P.; Capone, I.; Alberighi, S.; Montioli, R.; Dallocchio, F. Evidence for dimer/tetramer equilibrium in Trypanosoma brucei 6-phosphogluconate dehydrogenase (2013), Biochim. Biophys. Acta, 1834, 2647-2652.
[Lin 2015] Lin, R.; Elf, S.; Shan, C.; Kang, H.B.; Ji, Q.; Zhou, L.; Hitosugi, T.; Zhang, L.; Zhang, S.; Seo, J.H.; Xie, J.; Tucker, M.; Gu, T.L.; Sudderth, J.; Jiang, L.; Mitsche, M.; DeBerardinis, R.J.; Wu, S.; Li, Y.; Mao, H.; Chen, P.R.; Wang, D.; Chen, G.Z.; Hurwitz, S.J.; Lonial, S.; Arellano, M.L.; Khoury, H.J.; Khuri, F.R. 6-Phosphogluconate dehydrogenase links oxidative PPP, lipogenesis and tumour growth by inhibiting LKB1-AMPK signalling (2015), Nat. Cell Biol., 17, 1484-1496.
[Chan 2013] Chan, B.; Sukhatme, V.P. One-step purification of soluble recombinant human 6-phosphogluconate dehydrogenase from Escherichia coli (2013), Protein Expr. Purif., 92, 62-66.
[Rodrigues 2015] Rodrigues, J.; Branco, V.; Lu, J.; Holmgren, A.; Carvalho, C. Toxicological effects of thiomersal and ethylmercury: Inhibition of the thioredoxin system and NADP+-dependent dehydrogenases of the pentose phosphate pathway (2015), Toxicol. Appl. Pharmacol., 286, 216-223.
[Ma 2018] Ma, L.; Cheng, Q. Inhibiting 6-phosphogluconate dehydrogenase reverses doxorubicin resistance in anaplastic thyroid cancer via inhibiting NADPH-dependent metabolic reprogramming (2018), Biochem. Biophys. Res. Commun., 498, 912-917 .
[Sarfraz 2020] Sarfraz, I.; Rasul, A.; Hussain, G.; Shah, M.A.; Zahoor, A.F.; Asrar, M.; Selamoglu, Z.; Ji, X.Y.; Adem, S.; Sarker, S.D. 6-Phosphogluconate dehydrogenase fuels multiple aspects of cancer cells From cancer initiation to metastasis and chemoresistance (2020), Biofactors, 46, 550-562 .
[Polat 2021] Polat, I.H.; Tarrado-Castellarnau, M.; Bharat, R.; Perarnau, J.; Benito, A.; Cortes, R.; Sabatier, P.; Cascante, M. Oxidative pentose phosphate pathway enzyme 6-phosphogluconate dehydrogenase plays a key role in breast cancer metabolism (2021), Biology, 10, 85 .
[Caliskan 2022] Caliskan, B.; Oeztuerk Kesebir, A.; Demir, Y.; Akyol Salman, I. The effect of brimonidine and proparacaine on metabolic enzymes Glucose-6-phosphate dehydrogenase, 6-phosphogluconate dehydrogenase, and glutathione reductase (2022), Biotechnol. Appl. Biochem., 69, 281-288.
[Li 2019] Li, H.; Ericsson, M.; Rabasha, B.; Budnik, B.; Chan, S.H.; Freinkman, E.; Lewis, C.A.; Doench, J.G.; Wagner, B.K.; Garraway, L.A.; Schreiber, S.L. 6-Phosphogluconate dehydrogenase links cytosolic carbohydrate metabolism to protein secretion via modulation of glutathione levels (2019), Cell Chem. Biol., 26, 1306-1314 .
[Haeussler 2018] Haeussler, K.; Fritz-Wolf, K.; Reichmann, M.; Rahlfs, S.; Becker, K. Characterization of Plasmodium falciparum 6-phosphogluconate dehydrogenase as an antimalarial drug target (2018), J. Mol. Biol., 430, 4049-4067 .
[Liu 2019] Liu, R.; Li, W.; Tao, B.; Wang, X.; Yang, Z.; Zhang, Y.; Wang, C.; Liu, R.; Gao, H.; Liang, J.; Yang, W. Tyrosine phosphorylation activates 6-phosphogluconate dehydrogenase and promotes tumor growth and radiation resistance (2019), Nat. Commun., 10, 991 .
[Bhanot 2017] Bhanot, H.; Weisberg, E.L.; Reddy, M.M.; Nonami, A.; Neuberg, D.; Stone, R.M.; Podar, K.; Salgia, R.; Griffin, J.D.; Sattler, M. Acute myeloid leukemia cells require 6-phosphogluconate dehydrogenase for cell growth and NADPH-dependent metabolic reprogramming (2017), Oncotarget, 8, 67639-67650 .